Drug: Nalbuphine hydrochloride (USAN)
KEGG drug D00843
Also called: Nubain (TN)

## Properties
  Formula: C21H27NO4. HCl
  Exact mass: 393.1707
  Mol weight: 393.90

## Efficacy
  Analgesic, Narcotic antagonist, Opioid receptor agonist/antagonist

## Targets
  OPRM1
  OPRK1
  OPRD1

## Pathways of the targets
  Neuroactive ligand-receptor interaction (hsa04080)

## Class
  Neuropsychiatric agent
  DG01564  Opioid receptor agonist
  Analgesic
  DG01984  Opioid analgesics

## Products
  NALBUPHINE HCI (HF Acquisition Co LLC), NALBUPHINE HCI (HF Acquisition Co LLC), NALBUPHINE HYDROCHLORIDE (Henry Schein), NALBUPHINE HYDROCHLORIDE (Henry Schein), NALBUPHINE HYDROCHLORIDE (Hospira), NALBUPHINE HYDROCHLORIDE (Hospira), NALBUPHINE HYDROCHLORIDE (Medical Purchasing Solutions), NALBUPHINE HYDROCHLORIDE (Medical Purchasing Solutions), NALBUPHINE HYDROCHLORIDE (Medical Purchasing Solutions), NALBUPHINE HYDROCHLORIDE (ProPharma Distribution), NALBUPHINE HYDROCHLORIDE (Somerset Therapeutics), NALBUPHINE HYDROCHLORIDE (Somerset Therapeutics)

## Classification
  Anatomical Therapeutic Chemical (ATC) classification > N NERVOUS SYSTEM > N02 ANALGESICS > N02A OPIOIDS > N02AF Morphinan derivatives > N02AF02 Nalbuphine
  USP drug classification > Analgesics > Opioid Analgesics, Short-acting > Nalbuphine
  Drug groups > Neuropsychiatric agent > DG01564  Opioid receptor agonist > DG00822  Nalbuphine
  Drug groups > Analgesic > DG01984  Opioid analgesics > DG00822  Nalbuphine
  Target-based classification of drugs > G Protein-coupled receptors > Rhodopsin family > Opioid > OPRM1
  Target-based classification of drugs > G Protein-coupled receptors > Rhodopsin family > Opioid > OPRK1
  Target-based classification of drugs > G Protein-coupled receptors > Rhodopsin family > Opioid > OPRD1

## Comment
  ATC code: N02AF02
  Chemical structure group: DG00822
  Product (DG00822): D00843<US>

## Cross-references
  CAS: 23277-43-2
  PubChem: 7847908
  LigandBox: D00843
  NIKKAJI: J231.571H
